Olfr1501 (MGI:MGI:3031335)
Organism: Mus musculus
Type: Gene Ontology causal activity model

Annotated activities:
- Or9i2 acts causally upstream of or within G protein-coupled receptor signaling pathway [PMID 14611657]
- Or9i2 acts causally upstream of or within sensory perception of smell [PMID 14611657]
- Or9i2 has olfactory receptor activity [PMID 14611657]
Other statements:
- Or9i2 (located in membrane) [PMID 14611657]